N-acetyl-L-methionine + H2O = L-methionine + acetate
Rhea reaction RHEA:67440

Left side:
- N-acetyl-L-methionine [N-acetyl-L-methionine(1−)]: CHEBI:71670; formula C7H12NO3S, charge -1; SMILES CSCC[C@H](NC(C)=O)C(=O)[O-]
- H2O [water]: CHEBI:15377; formula H2O, charge 0; SMILES O
Right side:
- L-methionine [L-methionine zwitterion]: CHEBI:57844; formula C5H11NO2S, charge 0; SMILES CSCC[C@H]([NH3+])C(=O)[O-]
- acetate: CHEBI:30089; formula C2H3O2, charge -1; SMILES CC(=O)[O-]
Reaction SMILES (left to right): CSCC[C@H](NC(C)=O)C(=O)[O-].[H]O[H]>>CSCC[C@H]([NH3+])C(=O)[O-].CC(=O)[O-]
Status: approved, chemically balanced.
Gene Ontology function: GO:0004046 aminoacylase activity
Specific form of: an N-acyl-L-amino acid + H2O = an L-alpha-amino acid + a carboxylate (RHEA:15565)

Enzymes curated in Swiss-Prot (17 proteins, 13 organisms):
- Geobacillus stearothermophilus (Bacillus stearothermophilus): amaB, N-carbamoyl-L-amino acid amidohydrolase (P37113; physiological direction left-to-right; experimental; PMID:9023955)
- Homo sapiens (Human): ACY1, Aminoacylase-1 (Q03154; physiological direction left-to-right; experimental; PMID:12933810); PTER, N-acetyltaurine hydrolase (Q96BW5; physiological direction left-to-right; by similarity)
- Mus musculus (Mouse): Pter, N-acetyltaurine hydrolase (Q60866; physiological direction left-to-right; experimental; PMID:39112712); Acy1, Aminoacylase-1 (Q99JW2; physiological direction left-to-right; by similarity)
- Rattus norvegicus (Rat): Pter, N-acetyltaurine hydrolase (Q63530; physiological direction left-to-right; by similarity); Acy1a, Aminoacylase-1A (Q6AYS7; physiological direction left-to-right; experimental; PMID:15938642)
- Rhizobium meliloti (Ensifer meliloti) (Sinorhizobium meliloti): hyuC, N-carbamoyl-L-amino-acid amidohydrolase (Q6DTN4; physiological direction left-to-right; experimental; PMID:16254442)
- Bos taurus (Bovine): PTER, N-acetyltaurine hydrolase (A6QLJ8; physiological direction left-to-right; by similarity)
- Danio rerio (Zebrafish) (Brachydanio rerio): pter, N-acetyltaurine hydrolase (Q0P3Z2; physiological direction left-to-right; by similarity)
- Pongo abelii (Sumatran orangutan) (Pongo pygmaeus abelii): PTER, N-acetyltaurine hydrolase (Q5R5E9; physiological direction left-to-right; by similarity); ACY1, Aminoacylase-1 (Q5RFB0; physiological direction left-to-right; by similarity)
- Salmo salar (Atlantic salmon): pter, N-acetyltaurine hydrolase (B5X4Y9; physiological direction left-to-right; by similarity)
- Sus scrofa (Pig): ACY1, Aminoacylase-1 (P37111; physiological direction left-to-right; by similarity)
- Tetraodon nigroviridis (Spotted green pufferfish) (Chelonodon nigroviridis): pter, N-acetyltaurine hydrolase (Q4RWX9; physiological direction left-to-right; by similarity)
- Xenopus laevis (African clawed frog): pter, N-acetyltaurine hydrolase (Q7SZS2; physiological direction left-to-right; by similarity)
- Xenopus tropicalis (Western clawed frog) (Silurana tropicalis): pter, N-acetyltaurine hydrolase (A9JTS9; physiological direction left-to-right; by similarity)

Literature: PMID:12933810, PMID:9023955, PMID:16254442, PMID:39112712, PMID:15938642
